Left side:
- L-ornithine [L-ornithinium(1+)] (outside): CHEBI:46911; formula C5H13N2O2, charge 1; SMILES [NH3+]CCC[C@H]([NH3+])C(=O)[O-]
- H(+) [hydron] (outside): CHEBI:15378; formula H, charge 1; SMILES [H+]
Right side:
- L-ornithine [L-ornithinium(1+)] (inside): CHEBI:46911; formula C5H13N2O2, charge 1; SMILES [NH3+]CCC[C@H]([NH3+])C(=O)[O-]
- H(+) [hydron] (inside): CHEBI:15378; formula H, charge 1; SMILES [H+]
Status: approved, transport across a membrane, chemically balanced.

Enzymes curated in Swiss-Prot (2 proteins, 1 organisms):
- Arabidopsis thaliana (Mouse-ear cress): CAT4, Cationic amino acid transporter 4, vacuolar (Q8W4K3; physiological direction right-to-left; curator inference; PMID:41904136); CAT6, Cationic amino acid transporter 6 (Q9LZ20; physiological direction left-to-right; curator inference; PMID:17052324)

Literature: PMID:9148914, PMID:12148530

These participants make up RHEA:87823: L-ornithine(out) + H(+)(out) = L-ornithine(in) + H(+)(in)
